Reaction: 2-Oxoglutarate + Pyridoxamine <-> D-Glutamate + Pyridoxal (SABIO-RK)

Sus scrofa: pyridoxamine---oxaloacetate transaminase (EC 2.6.1.31). Source: Enzymatic transamination of pyridoxamine. I. With oxaloacetate and alpha-ketoglutarate (PMID 14004226).
  Pyridoxamine + 2-Oxoglutarate => D-Glutamate + Pyridoxal; tissue heart; rate law Michaelis-Menten; pH 8.5, 37 °C; concentration(Pyridoxamine) 0.0033 M, concentration(2-Oxoglutarate) 0 to 0.002 M, Km(2-Oxoglutarate) 3.4e-05 M
  2-Oxoglutarate + Pyridoxamine => D-Glutamate + Pyridoxal; tissue heart; rate law Michaelis-Menten; pH 8.5, 37 °C; Km(Pyridoxamine) 0.0024 M, concentration(2-Oxoglutarate) 0.0033 M, concentration(Pyridoxamine) 0 to 0.014 M